N-acetylneuraminate synthase
KEGG ortholog K01654
Symbol: neuB, nnaB
EC: 2.5.1.56

[Reactions catalysed]
  N-Acetylneuraminate + Orthophosphate <=> N-Acetyl-D-mannosamine + Phosphoenolpyruvate + H2O (R01804)
  N-Acetylneuraminate 9-phosphate + Orthophosphate <=> N-Acetyl-D-mannosamine 6-phosphate + Phosphoenolpyruvate + H2O (R04435)

[Pathways]
  O-Antigen nucleotide sugar biosynthesis (map00541)
  Metabolic pathways (map01100)
  Biosynthesis of nucleotide sugars (map01250)

[Modules]
  CMP-Neu5Ac biosynthesis, bacteria, UDP-GlcNAc => CMP-Neu5Ac (M00922)

[Functional classification]
  Enzymes > 2. Transferases > 2.5  Transferring alkyl or aryl groups, other than methyl groups > 2.5.1  Transferring alkyl or aryl groups, other than methyl groups (only sub-subclass identified to date) > 2.5.1.56  N-acetylneuraminate synthase

[Cross-references]
  COG: COG2089
  GO: 0050462

[References]
  Sundaram AK et al. Characterization of N-acetylneuraminic acid synthase isoenzyme 1 from Campylobacter jejuni. Biochem J 383:83-9 (2004) PMID:15200387 [C.jejuni]
  Suryanti V et al. Cloning, over-expression, purification, and characterisation of N-acetylneuraminate synthase from Streptococcus agalactiae. Protein Expr Purif 27:346-56 (2003) PMID:12597896 [S.agalactiae]
  Lewis AL et al. Discovery and characterization of de novo sialic acid biosynthesis in the phylum Fusobacterium. Glycobiology 26:1107-1119 (2016) doi:10.1093/glycob/cww068
  Feng L et al. Structural and genetic characterization of enterohemorrhagic Escherichia coli O145 O antigen and development of an O145 serogroup-specific PCR assay. J Bacteriol 187:758-64 (2005) doi:10.1128/JB.187.2.758-764.2005
